Glycine biosynthesis in Escherichia coli O157:H7

Class: Amino-acid biosynthesis

Sub-pathway: glycine from L-serine
Step 1 of 1: Serine hydroxymethyltransferase, gene glyA (Z3827), UniProt Q8XA55, EC 2.1.2.1
  (6R)-5,10-methylene-5,6,7,8-tetrahydrofolate + glycine + H2O = (6S)-5,6,7,8-tetrahydrofolate + L-serine [RHEA:15481]
  Cofactors: pyridoxal 5'-phosphate
  Location: Cytoplasm
  Evidence for the pathway: by sequence model
